L-lysine biosynthesis via DAP pathway in Gloeobacter violaceus (strain ATCC 29082 / PCC 7421)

Class: Amino-acid biosynthesis

Sub-pathway: (S)-tetrahydrodipicolinate from L-aspartate
Step 4 of 4: 4-hydroxy-tetrahydrodipicolinate reductase, gene dapB (gll1206), UniProt Q7NLC0, EC 1.17.1.8
  (S)-2,3,4,5-tetrahydrodipicolinate + NAD(+) + H2O = (2S,4S)-4-hydroxy-2,3,4,5-tetrahydrodipicolinate + NADH + H(+) [RHEA:35323]
  (S)-2,3,4,5-tetrahydrodipicolinate + NADP(+) + H2O = (2S,4S)-4-hydroxy-2,3,4,5-tetrahydrodipicolinate + NADPH + H(+) [RHEA:35331]
  Location: Cytoplasm
  Function: Catalyzes the conversion of 4-hydroxy-tetrahydrodipicolinate (HTPA) to tetrahydrodipicolinate.
  Evidence for the pathway: by sequence model

Sub-pathway: LL-2,6-diaminopimelate from (S)-tetrahydrodipicolinate (aminotransferase route)
Step 1 of 1: LL-diaminopimelate aminotransferase, gene dapL (glr4108), UniProt Q7NDX4, EC 2.6.1.83
  (2S,6S)-2,6-diaminopimelate + 2-oxoglutarate = (S)-2,3,4,5-tetrahydrodipicolinate + L-glutamate + H2O + H(+) [RHEA:23988]
  Cofactors: pyridoxal 5'-phosphate
  Function: Involved in the synthesis of meso-diaminopimelate (m-DAP or DL-DAP), required for both lysine and peptidoglycan biosynthesis. Catalyzes the direct conversion of tetrahydrodipicolinate to LL-diaminopimelate. Can also use m-DAP instead of LL-DAP as the amino-group donor.
  Evidence for the pathway: experimental (PMID:18310350)
